Organisms with evidence: Arabidopsis thaliana, Daucus carota, Lemna aequinoctialis
Source: PlantCyc 17.0

Steps:
1. S-adenosyl-L-methionine + O-phosphoethanolamine => H+ + S-adenosyl-L-homocysteine + N-methylethanolamine phosphate (EC 2.1.1.103)
   enzyme: phosphoethanolamine N-methyltransferase [Spinacia oleracea], encoded by PEAMT
   enzyme: phosphoethanolamine N-methyltransferase [Daucus carota], gene not recorded; evidence: PMID 16666464. Note: N-methyltransferase activities with phosphoethanolamine, phospho-N-methylethanolamine, and phospho-N-dimethylethanolamine were detected in crude extracts of carrot. Their relative reaction rates were estimated as approximately 100:42:31, respectively. However, using crude extracts, it was not clear whether all three methylation activities came from one enzyme or multiple enzymes. In Arabidopsis and spinach, it has been reported that all three methylation activities were found in a single enzyme[PMID 10799484, 11115895].
   enzyme: phosphoethanolamine N-methyltransferase [Glycine max], gene not recorded
   enzyme: phosphoethanolamine N-methyltransferase [Arabidopsis thaliana], encoded by AT3G18000
2. S-adenosyl-L-methionine + N-methylethanolamine phosphate => H+ + N-dimethylethanolamine phosphate + S-adenosyl-L-homocysteine (EC 2.1.1.103)
   enzyme: phosphoethanolamine N-methyltransferase [Spinacia oleracea], encoded by PEAMT
   enzyme: N-methylphosphoethanolamine N-methyltransferase [Daucus carota], gene not recorded; evidence: PMID 16666464. Note: N-methyltransferase activities with phosphoethanolamine, phospho-N-methylethanolamine, and phospho-N-dimethylethanolamine were detected in crude extracts of carrot. Their relative reaction rates were estimated as approximately 100:42:31, respectively. However, using crude extracts, it was not clear whether all three methylation activities came from one enzyme or multiple enzymes. In Arabidopsis and spinach, it has been reported that all three methylation activities were found in a single enzyme[PMID 10799484, 11115895].
   enzyme: phosphoethanolamine N-methyltransferase [Arabidopsis thaliana], encoded by AT3G18000
3. S-adenosyl-L-methionine + N-dimethylethanolamine phosphate => H+ + phosphocholine + S-adenosyl-L-homocysteine (EC 2.1.1.103)
   enzyme: phosphoethanolamine N-methyltransferase [Spinacia oleracea], encoded by PEAMT
   enzyme: phosphoethanolamine N-methyltransferase [Arabidopsis thaliana], encoded by AT3G18000
4. H+ + phosphocholine + CTP => CDP-choline + pyrophosphate (EC 2.7.7.15)
   enzyme: cholinephosphate cytidylyltransferase [Ricinus communis], gene not recorded
   enzyme: cholinephosphate cytidylyltransferase [Pisum sativum], encoded by PCT2; activated by (indol-3-yl)acetate
   enzyme: choline-phosphate cytidylyltransferase [Arabidopsis thaliana], encoded by AT2G32260, AT4G15130; evidence: PMID 19667100. Note: In cold-hardy plants, low temperature induces the expansion of cellular membranes which requires phospholipid biosynthesis including phosphatidylcholine (PC). CTP:phosphorylcholine cytidylyltransferase (CCT) is a key enzyme in PC biosynthesis. It was shown in Arabidopsis that CCT activity increased at low temperatures. The Arabidopsis genome has two CCT genes, CCT1 (At2G32260) and CCT2 (At4G15130). Either of the CCT genes was sufficient for the increased PC biosynthesis at low temperature, however by isogene-specific mechanisms: CCT2 gene expression was enhanced; whereas the membrane bound CCT1 protein activity was post-translationally regulated.
5. a 1,2-diacyl-sn-glycerol + CDP-choline <=> a phosphatidylcholine + CMP + H+ (EC 2.7.8.2)
   enzyme: CDP-choline:1,2-diacylglycerol cholinephosphotransferase [Carthamus tinctorius], gene not recorded
   enzyme: CDP-Ethanolamine:DAG Ethanolamine phosphotransferase [Chlamydomonas reinhardtii], encoded by EPT1 (CHLREDRAFT_79396); evidence: PMID 15369819. Note: Ethanolamine phosphotransferase, ortholog to arabidopsis genes : AT1G135601, AT1G135602 (AMINOALCOHOLPHOSPHOTRANSFERASE) CDP-Etn:DAG Ethanolamine phosphotransferase in Kennedy pathway for PtdEtn biosynthesis MapMan: 11.3 lipid metabolism.Phospholipid synthesis
   enzyme: CDP-choline:1,2-diacylglycerol cholinephosphotransferase [Glycine max], encoded by AAPT1; inhibited by CDP-ethanolamine (competitive), CDP-choline (competitive)
   enzyme: CDP-choline:1,2-diacylglycerol cholinephosphotransferase [Arabidopsis thaliana], encoded by ATAAPT2 (AT3G25585), AT1G13560

Genes (9): PEAMT, AT3G18000, PCT2, AT2G32260, AT4G15130, EPT1, AAPT1, ATAAPT2, AT1G13560

The pathway described above is: phosphatidylcholine biosynthesis II

Identifier: PWY4FS-2
Pathway class: Phosphatidylcholine Biosynthesis
Part of: superpathway of phospholipid biosynthesis II (plants)
References: PMID 11115895, 16666464, 16666397, 7998981, 438165, 10858449

Summary:
Phosphatidylcholine is one of the major constituents of membrane phospholipids (see superpathway of phospholipid biosynthesis II (plants)). The phosphatidylcholine biosynthetic pathways vary among different organisms. There are at least four alternative routes have been reported in plants. Two additional routes were reported in animals[PMID 438165] and bacteria[PMID 10858449]. 1) The Kennedy pathway (phosphatidylcholine biosynthesis I) depends on choline kinase and on the availability of choline. 2) The second pathway (depicted here) depends on three consecutive N-methylation steps that are carried out on phospho-bases, phosphoethanolamine, phospho-N-methylethanolamine, and phospho-N-dimethylethanolamine. 3) The third pathway (phosphatidylcholine biosynthesis III) depends on an initial N-methylation with phospho-base phosphoethanolamine, and followed by two downstream N-methylations on phosphatidyl-bases, phosphatidyl-N-methylethanolamine and phosphatidyl-N-dimethylethanolamine. In plants, phosphatidyl-N-methylethanolamine is believed to be derived from CDP-methylethanolamine, whereas in animals, it is a direct methylation product from phosphatidylethanolamine[PMID 438165]. 4) The forth pathway (phosphatidylcholine biosynthesis IV) depends on two N-methylations with phospho-base phosphoethanolamine and phospho-N-methylethanolamine, followed by a downstream N-methylation on phosphatidyl-base phosphatidyl-N-dimethylethanolamine. Radio tracer experiments with crude cell extracts suggested such a pathway in Lemna and carrot[PMID 16666464], but not in soybean. An Arabidopsis gene (AtNMT1) was isolated through functional complementation of a yeast mutant deficient in phosphatidylcholine. Assay of the AtNMT1 recombinant enzyme indicated that it catalyzes three sequential methylations of phosphoethanolamine to form phosphocholine[PMID 11115895].
